Thiorphan
organism not stated, Comparative Toxicogenomics Database, MeSH D015244

Thiorphan results in decreased activity of protein:
- MME (PMID 16085334)

Interactions in context:
- Thiorphan binds to and results in decreased activity of MME protein (PMID 19279569)
